Relations of Homo sapiens CEBPE in Comparative Toxicogenomics Database, through Pathway Commons
This database curates links between chemicals and genes. Its gene-to-gene pairs are inferred by rule, often only because both genes are linked to the same chemical, so the cited papers may not show a direct effect.

CEBPE has its expression controlled by CSF3 [PMID 27737899]; MIR106A [PMID 29743969]; STAT1 [PMID 16918696].
CEBPE has its state changed by ALDH1A1 [PMID 17431504, 27793605]; ALDH1A2 [PMID 10862743, 12547725, 16166285, 16368932, 16818722, 16982809 and 4 more]; ALDH1A3 [PMID 16207763, 16836633, 17431504, 17473173, 17526768, 18831967 and 1 more]; CYP26A1 [PMID 17431504, 18059332]; CYP26B1 [PMID 17431504, 29379198]; HCAR2 [PMID 16386710, 17431504]; HCAR3 [PMID 16386710, 17431504]; HMOX1 [PMID 17431504, 21660147]; PPARG [PMID 17431504]; PTGDS [PMID 16386710, 17431504]; PTGS1 [PMID 16386710, 17431504]; RDH10 [PMID 16982809, 17431504]; SDR16C5 [PMID 17431504, 27793605].
CEBPE is affected by 3-phenoxybenzoic acid [PMID 29945211]; Aflatoxin B2 alpha [PMID 30157460]; Arsenic Trioxide [PMID 12130515, 16184197]; N-acetyl-L-cysteine [PMID 29945211]; N-benzyloxycarbonyl-L-leucyl-L-leucyl-L-leucinal [PMID 20945414]; S-(1,2-dichlorovinyl)-L-cysteine [PMID 35811015]; aflatoxin B1 [PMID 30157460]; all-trans-retinoic acid [PMID 9177240, 10233885, 10330422, 12130515, 15159275, 15770638 and 14 more]; auranofin [PMID 15159275]; benzo[a]pyrene [PMID 27901495]; benzo[e]pyrene [PMID 30157460]; copper(II) sulfate [PMID 19549813]; cypermethrin [PMID 29945211]; diazinon [PMID 22964155]; disodium selenite [PMID 18175754]; fluorotelomer alcohol [PMID 30794351]; leflunomide [PMID 28988120]; lipopolysaccharide [PMID 35811015]; methapyrilene [PMID 30157460]; methotrexate [PMID 24449571]; ozone [PMID 35430440]; phenethyl caffeate [PMID 16766008]; pomalidomide [PMID 15292067]; sulforaphane [PMID 26833863]; tamibarotene [PMID 27737899].
CEBPE is affected by thapsigargin [PMID 29453283].
CEBPE is in a complex with CAMK2G.